MNXR156001: Secretion of Dopamine via Secretory Vesicle (ATP Driven)

Reaction: H(+) [side 1] + dopamine [side 2] + ADP [side 1] + phosphate [side 1] = dopamine [side 1] + ATP [side 1] + H2O [side 1]
Mass and charge balanced. Transport between compartments.
Compounds:
- H(+) (MNXM1; mnx:PROTON), H, charge 1, SMILES [H+]
- dopamine (MNXM205; chebi:59905), C8H12NO2, charge 1, SMILES [NH3+]CCC1=CC=C(O)C(O)=C1
- ADP (MNXM40333; chebi:456216), C10H12N5O10P2, charge -3, SMILES NC1=NC=NC2=C1N=CN2[C@@H]1O[C@H](COP(=O)([O-])OP(=O)([O-])[O-])[C@@H](O)[C@H]1O
- phosphate (MNXM9; chebi:43474), HO4P, charge -2, SMILES [H]OP(=O)([O-])[O-]
- ATP (MNXM3; chebi:30616), C10H12N5O13P3, charge -4, SMILES NC1=NC=NC2=C1N=CN2[C@@H]1O[C@H](COP(=O)([O-])OP(=O)([O-])OP(=O)([O-])[O-])[C@@H](O)[C@H]1O
- H2O (WATER; mnx:WATER), H2O, charge 0, SMILES [H]O[H]

The same reaction in each source database:
- BiGG DOPAVESSEC_1 (Secretion of Dopamine via Secretory Vesicle (ATP Driven)): ADP C10H12N5O10P2 [cytosol] + H+ [cytosol] + Phosphate [cytosol] + Dopamine [extracellular] = ATP C10H12N5O13P3 [cytosol] + H2O H2O [cytosol] + Dopamine [cytosol]
- VMH DOPAVESSEC: Water [cytosol] + ATP [cytosol] + Dopamine [cytosol] => h [cytosol] + ADP [cytosol] + hydrogenphosphate [cytosol] + Dopamine [extracellular]
